Pathway figure: Annexin1 regulates DC efferocytosis and cross-presentation during Mycobacterium tuberculosis infection
Paper: Annexin1 regulates DC efferocytosis and cross-presentation during Mycobacterium tuberculosis infection. Fanny Tzelepis, et al. J Clin Invest. 2015 Feb 2;125(2):752-768. PMC4319406, F10
Candidate Homo sapiens genes, from OCR of the figure and alias matching: CD8B, B2M, CD8A

Caption: Mtb-infected macrophages undergoing apoptosis express annexin1 on the cell surface, which acts as an engulfment ligand. Bystander macrophages recognize this ligand and engulf apoptotic cells/vesicles containing live bacteria via efferocytosis to eliminate Mtb. Similarly, DCs recognize annexin1 and uptake apoptotic vesicles containing mycobacterial antigens. Mtb antigens are processed and loaded on MHC-I via cross-presentation. The presence of annexin1 on efferosomes, as well as in cytosol, may facilitate cross-presentation by increasing the availability of antigens in efferosomes to MHC-I, either via proteasome-ER–dependent pathway or/and vacular-dependent pathway (effero-lysosome). This will result in CD8+ T cell activation and expansion to control Mtb infection.
